Reaction: 2-Propanol + NAD+ <-> NADH + Acetone (SABIO-RK)

Drosophila lebanonensis: alcohol dehydrogenase (EC 1.1.1.1).
  - 2-Propanol + NAD+ => NADH + Acetone; recombinant; pH 9.5, 23.5 °C; kcat 7.2 s^-1, concentration(NAD+) 0.0005 M, kcat/Km(2-Propanol) 6000 M^-1 s^-1, concentration(2-Propanol) 5e-05 to 0.1 M, Km(2-Propanol) 0.0012 M
  - NAD+ + 2-Propanol => NADH + Acetone; recombinant; pH 9.5, 23.5 °C; rate const. 4.6 s^-1, kcat 7.4 s^-1, rate const. 2.6e+05 M^-1 s^-1, Km(2-Propanol) 0.0011 M, concentration(NAD+) 0.0005 M, concentration(2-Propanol) 0.001 M, Km(NAD+) 2.8e-05 M